7,8-dihydroneopterin triphosphate biosynthesis in Saccharolobus islandicus (strain L.S.2.15 / Lassen #1) (Sulfolobus islandicus)

Class: Cofactor biosynthesis

Sub-pathway: 7,8-dihydroneopterin triphosphate from GTP
Step 1 of 1: GTP cyclohydrolase 1, gene folE (LS215_1879), UniProt C3MR62, EC 3.5.4.16
  GTP + H2O = 7,8-dihydroneopterin 3'-triphosphate + formate + H(+) [RHEA:17473]
  Evidence for the pathway: by sequence model
